Target: CNOT8
Organism: Homo sapiens
Identifier: Q9UFF9
Protein name: CCR4-NOT transcription complex subunit 8

Regulation collected from pathway and interaction resources:
1. AR (Androgen receptor) regulates transcription of CNOT8 [HTRIdb; PMID 20610535]
2. E2F4 (Transcription factor E2F4) regulates transcription of CNOT8 [HTRIdb, PAZAR, ReMap, DoRothEA confidence B; PMID 17531812]
3. FOXO1 (Forkhead box protein O1) induces transcription of CNOT8 [ARACNe-GTEx, TFactS, DoRothEA confidence A; PMID 12351634]
4. FOXP3 (Forkhead box protein P3) regulates transcription of CNOT8 [HTRIdb; PMID 20554955]
5. Binding partners, no direction known: BTG1 [HINT, HPRD, InnateDB, IntAct, Lit-BM-17, SPIKE; PMID 11136725, 25416956, 16189514, 20211142, 21900206, 31515488]; BTG2 [HINT, HPRD, IntAct, Lit-BM-17; PMID 11136725, 25416956]; CNOT1 [HINT, HPRD, IntAct, Lit-BM-17, MPPI, SPIKE; PMID 10637334, 16778766, 17353931, 22977175, 26496610]; CNOT10 [HINT, SPIKE; PMID 17353931, 33961781]; CNOT2 [HINT, HPRD, SPIKE; PMID 16778766, 26496610]; CNOT3 [HINT, HPRD, IntAct, Lit-BM-17, MPPI, SPIKE; PMID 10637334, 16778766, 33961781, 16189514]; CNOT6 [HINT, HPRD; PMID 10637334, 11747467, 17452450]; CNOT6L [HINT, HuRI, IntAct; PMID 17452450, 33961781, 32296183]

Intercellular roles and location: intracellular